# Rotavirus outer capsid protein VP4
KEGG ortholog K19249
Symbol: VP4

Pathways
- Virion - Rotavirus (map03271)

Functional classification
- KEGG Orthology (KO) > Brite Hierarchies > Viral protein families > Viral proteins
- KEGG Orthology (KO) > Brite Hierarchies > Viral protein families > Viral fusion proteins
- Viral proteins > dsRNA viruses > Rotavirus
- Viral fusion proteins > Unclassified viral fusion proteins > Reoviridae
- Virus entry [br03220.html] > Viral entry protein - human receptor protein interactions
- Virus entry [br03220.html] > Viral entry protein - non-protein receptor interactions

References
- Estes MK and Cohen J. Rotavirus gene structure and function. Microbiol Rev 53:410-49 (1989) PMID:2556635
- Fielding PA et al. Molecular characterization of the outer capsid spike protein (VP4) gene from human group C rotavirus. Virology 204:442-6 (1994) PMID:8091676
